MNXR129649: beta-lactamase

Reaction: Pyridine-2-azo-4-dimethylaniline cephalosporin (MNXM168944) + H2O (WATER) = Substituted beta-amino acid (MNXM740674)
Not balanced or not checked.
Compounds:
- Pyridine-2-azo-4-dimethylaniline cephalosporin (MNXM168944; sabiorkM:25239), C27H26N6O4S2, charge 0, SMILES C[N+](C)=C1C=CC(=NN=C2C=CC=CN2CC2=C(C(=O)[O-])N3C(=O)[C@@H](N=C(O)CC4=CC=CS4)[C@H]3SC2)C=C1
- H2O (WATER; mnx:WATER), H2O, charge 0, SMILES [H]O[H]
- Substituted beta-amino acid (MNXM740674; sabiorkM:6865)
EC numbers: 3.5.2.6 (beta-lactamase)

The same reaction in each source database:
- SABIO-RK 10362: H2O + Pyridine-2-azo-4-dimethylaniline cephalosporin = Substituted beta-amino acid
